Organism: Homo sapiens
Location: Cell membrane; Multi-pass membrane protein
General function: Involved in transmembrane receptor activity
Specific function: Calcium-independent receptor of high affinity for alpha- latrotoxin, an excitatory neurotoxin present in black widow spider venom which triggers massive exocytosis from neurons and neuroendocrine cells. Receptor propably implicated in the regulation of exocytosis
Domains: 7tm_2 (PF00002), HRM (PF02793), DUF3497 (PF12003), Gal_Lectin (PF02140), GPS (PF01825), Latrophilin (PF02354), OLF (PF02191)

Associated metabolites:
Calcium

Gene Ontology:
Component: cell part; membrane
Function: binding; molecular transducer activity; signal transducer activity; carbohydrate binding; sugar binding; receptor activity; transmembrane receptor activity; g-protein coupled receptor activity
Process: signaling; signaling pathway; cell surface receptor linked signaling pathway; g-protein coupled receptor protein signaling pathway; neuropeptide signaling pathway

References:
PMID 15489334, PMID 15144186, PMID 10048485

Protein: Latrophilin-1 (gene LPHN1, UniProt O94910, HMDBP07783, locus 19p13.2); also called CIRL-1, Calcium-independent alpha-latrotoxin receptor 1, Lectomedin-2